Organism: Homo sapiens

Regulation collected from pathway and interaction resources:
AR (Androgen receptor) regulates transcription of [this gene product] [HTRIdb; PMID 20610535]
FOXP3 (Forkhead box protein P3) regulates transcription of [this gene product] [HTRIdb; PMID 20554955]
Binding partners, no direction known: CPSF6 [HPRD, SPIKE; PMID 16189514]

Intercellular roles and location: intracellular

Target: GIN1
Identifier: Q9NXP7
Protein name: Gypsy retrotransposon integrase-like protein 1